Organism: Homo sapiens
Category: Metabolite Pathway / Disease

Summary:
Pyruvate Decarboxylase E1 Component Deficiency is caused by a defect in the PDHA1 gene which codes for mitochondrial pyruvate dehydrogenase E1 component subunit alpha, somatic form. This is a homotetrameric enzyme that catalyses the decarboxylation of pyruvic acid to acetaldehyde and carbon dioxide. A defect in this enzyme results in accumulation of lacate and pyruvate. Symptoms and signs include severe lactic acidosis in the newborns that usually leading to death, hypotonic, lethargic, seizures, mental retardation and spasticity.

Proteins:
Glyoxylate reductase/hydroxypyruvate reductase (GRHPR, Q9UBQ7); Lactoylglutathione lyase (GLO1, Q04760); Aldehyde dehydrogenase, mitochondrial (ALDH2, P05091); Acyl-coenzyme A thioesterase 12 (ACOT12, Q8WYK0); Acetyl-coenzyme A synthetase, cytoplasmic (ACSS2, Q9NR19); Acetyl-CoA acetyltransferase, mitochondrial (ACAT1, P24752); Pyruvate dehydrogenase E1 component subunit beta, mitochondrial (PDHB, P11177); Pyruvate carboxylase, mitochondrial (PC, P11498); Ferricytochrome c; Ferrocytochrome c; Hydroxyacylglutathione hydrolase, mitochondrial (HAGH, Q16775); Acylphosphatase-1 (ACYP1, P07311); Phosphoenolpyruvate carboxykinase, cytosolic [GTP] (PCK1, P35558); Pyruvate kinase isozymes R/L (PKLR, P30613); Malate dehydrogenase, cytoplasmic (MDH1, P40925); NADP-dependent malic enzyme (ME1, P48163); Probable D-lactate dehydrogenase, mitochondrial (LDHD, Q86WU2); L-lactate dehydrogenase A chain (LDHA, P00338); Acetyl-CoA carboxylase 1 (ACACA, Q13085); Pyruvate dehydrogenase E1 component subunit alpha, somatic form, mitochondrial (PDHA1, P08559); Dihydrolipoyllysine-residue acetyltransferase component of pyruvate dehydrogenase complex, mitochondrial (DLAT, P10515); Dihydrolipoyl dehydrogenase, mitochondrial (DLD, P09622); Aldose reductase (AKR1B1, P15121)

Metabolites:
Acetaldehyde; Acetic acid; Acetoacetyl-CoA; Acetyl adenylate; Acetyl-CoA; Acetylphosphate; Adenosine diphosphate; Adenosine monophosphate; Adenosine triphosphate; Carbon dioxide; Coenzyme A; D-Lactaldehyde; D-Lactic acid; Dihydrolipoamide; Glutathione; Guanosine diphosphate; Guanosine triphosphate; Hydrogen Ion; Hydrogen carbonate; L-Lactic acid; L-Malic acid; Lactaldehyde; Lipoamide; Malonyl-CoA; NAD; NADH; NADP; NADPH; Oxalacetic acid; Phosphate; Phosphoenolpyruvic acid; Phosphoric acid; Propylene glycol; Pyrophosphate; Pyruvaldehyde; Pyruvic acid; S-Acetyldihydrolipoamide-E; S-Lactoylglutathione; Water

Steps:
1. Adenosine monophosphate + Acetoacetyl-CoA + Pyrophosphate => Acetyl adenylate + Adenosine triphosphate + Acetaldehyde; catalyst: Acetyl-coenzyme A synthetase, cytoplasmic (ACSS2); EC 6.2.1.1; in Cytosol
2. Acetaldehyde + NAD + Water => Hydrogen Ion + Acetic acid + NADH; catalyst: Aldehyde dehydrogenase, mitochondrial (ALDH2); EC 1.2.1.3; in Mitochondrion
3. Adenosine triphosphate + Acetic acid <=> Acetyl adenylate + Pyrophosphate; catalyst: Acetyl-coenzyme A synthetase, cytoplasmic (ACSS2); EC 6.2.1.1; in Cytoplasm
4. NAD + L-Malic acid <=> Hydrogen Ion + NADH + Oxalacetic acid; catalyst: Malate dehydrogenase, cytoplasmic (MDH1); in Cytoplasm
5. Oxalacetic acid + Guanosine triphosphate <=> Carbon dioxide + Phosphoenolpyruvic acid + Guanosine diphosphate; catalyst: Phosphoenolpyruvate carboxykinase, cytosolic [GTP] (PCK1); EC 4.1.1.32; in Cytoplasm
6. Acetoacetyl-CoA + Coenzyme A => 2 Acetyl-CoA; catalyst: Acetyl-CoA acetyltransferase, mitochondrial (ACAT1); EC 2.3.1.9; in Mitochondrion
7. Hydrogen carbonate + Adenosine triphosphate + Acetyl-CoA => Malonyl-CoA + Phosphoric acid + Adenosine diphosphate; catalyst: Acetyl-CoA carboxylase 1 (ACACA); in Cytoplasm
8. Water + Acetyl-CoA => Coenzyme A + Acetic acid; catalyst: Acyl-coenzyme A thioesterase 12 (ACOT12); EC 3.1.2.1; in Cytoplasm
9. Hydrogen Ion + NADPH + Lactaldehyde => Propylene glycol + NADP; catalyst: Aldose reductase (AKR1B1); EC 1.1.1.21; in Cytoplasm
10. Water + S-Lactoylglutathione => D-Lactic acid + Hydrogen Ion + Glutathione; catalyst: Hydroxyacylglutathione hydrolase, mitochondrial (HAGH); EC 3.1.2.6; in Cytoplasm
11. 2 Ferricytochrome c + D-Lactic acid <=> 2 Ferrocytochrome c + 2 Hydrogen Ion + Pyruvic acid; catalyst: Probable D-lactate dehydrogenase, mitochondrial (LDHD); EC 1.1.2.4; in Mitochondrion
12. Pyruvic acid + Hydrogen carbonate + Adenosine triphosphate => Oxalacetic acid + Adenosine diphosphate + Phosphate; catalyst: Pyruvate carboxylase, mitochondrial (PC); EC 6.4.1.1; in Cytoplasm
13. Pyruvic acid + Adenosine triphosphate <=> Adenosine diphosphate + Phosphoenolpyruvic acid; catalyst: Pyruvate kinase PKLR (PKLR); EC 2.7.1.40; in Cytoplasm
14. D-Lactaldehyde + NAD <=> Hydrogen Ion + Pyruvaldehyde + NADH; catalyst: Glyoxylate reductase/hydroxypyruvate reductase (GRHPR); in Cytoplasm
15. Acetylphosphate + Water => Acetic acid + Phosphoric acid; catalyst: Acylphosphatase-1 (ACYP1); EC 3.6.1.7; in Cytoplasm
16. S-Lactoylglutathione <=> Pyruvaldehyde + Glutathione; catalyst: Lactoylglutathione lyase (GLO1); EC 4.4.1.5; in Cytoplasm
17. L-Lactic acid + NAD <=> Pyruvic acid + Hydrogen Ion + NADH; catalyst: L-lactate dehydrogenase A chain (LDHA); EC 1.1.1.27; in Cytoplasm
18. L-Malic acid [Mitochondrion] + NADP [Mitochondrion] <=> Carbon dioxide [Mitochondrion] + Hydrogen Ion [Cytoplasm] + Pyruvic acid [Cytoplasm] + NADPH [Mitochondrion]; catalyst: NADP-dependent malic enzyme (ME1) in Mitochondrion; EC 1.1.1.40
19. Lipoamide + Pyruvic acid => Carbon dioxide + S-Acetyldihydrolipoamide-E; catalyst: Pyruvate dehydrogenase E1 (PDHB, PDHA1); EC 1.2.4.1; in Mitochondrion
20. Coenzyme A + S-Acetyldihydrolipoamide-E => Dihydrolipoamide + Acetyl-CoA; catalyst: Dihydrolipoyllysine-residue acetyltransferase component of pyruvate dehydrogenase complex, mitochondrial (DLAT); EC 2.3.1.12; in Cytoplasm
21. NAD + Dihydrolipoamide => Lipoamide + Hydrogen Ion + NADH; catalyst: Dihydrolipoyl dehydrogenase E3 (DLD); EC 1.8.1.4; in Mitochondrion

Linked pathways:
Ketone Body Metabolism (SMP0000071) via Acetoacetyl-CoA; Valine, Leucine, and Isoleucine Degradation (SMP0000032) via Pyruvic acid; Glycolysis (SMP0000040) via Phosphoenolpyruvic acid; Nicotinate and Nicotinamide Metabolism (SMP0000048) via Pyruvic acid; Citric Acid Cycle (SMP0000057) via Oxalacetic acid; Glycine and Serine Metabolism (SMP0000004) via Pyruvaldehyde; Propanoate Metabolism (SMP0000016) via Acetyl-CoA

References:
PMID 2592988, PMID 3139934, PMID 7853374, PMID 15138885, PMID 1301207, PMID 24363178, PMID 7918683, PMID 8048912, PMID 14702039, PMID 18351441, PMID 1896471, PMID 3126495, PMID 1445295, PMID 8490617, PMID 8325643

Pathway: Pyruvate Decarboxylase E1 Component Deficiency (PDHE1 Deficiency) (SMP0000334, PW000116)